A pathway in Mus musculus.

Steps of the pathway (the order is not curated; it follows the arrows of the diagram):
1. (Cyb5b, Fe³⁺, Cyb5 (Cyb5a)) + NADH -> (Cyb5b, Fe²⁺, Cyb5 (Cyb5a)) + NAD+ (with (Cyb5r1, Cyb5r4, Cyb5r2, Cyb5r3))
2. (CYP, Fe³⁺, Substrate) + NADPH -> (CYP, Fe²⁺, Substrate) + NADP+ (with Por)
3. (CYP, Fe²⁺, Substrate) -> (CYP, O₂, Substrate, Fe²⁺) (also taking part, side not shown in the drawing: O₂)
4. (CYP, O₂, Substrate, Fe²⁺) -> (activated O₂, CYP, Substrate, Fe²⁺) + Cyb5 (Cyb5a) (with (Cyb5b, Fe²⁺, Cyb5 (Cyb5a)))
5. (activated O₂, CYP, Substrate, Fe²⁺) -> (Fe³⁺, CYP) + Water + Substrate-OH
6. (Fe³⁺, CYP) -> (CYP, Fe³⁺, Substrate) (with Substrate)

Also drawn, without a connecting line: Cytochrome P450 genes (Cyp26a1, CYP4F11, CYP2C8, CYP2B6, Cyp4f39, CYP4Z1, CYP4F8, Cyp1b1, CYP2C18, CYP4A22, Cyp11b1, Cyp27b1, CYP2A6, Cyp4f18, Cyp26c1, Cyp51, CYP4A11, CYP2A7, Cyp7b1, Cyp19a1, Cyp21a1, CYP3A43, Cyp26b1, Cyp7a1, CYP3A4, AC161058.2-1 (Cyp2w1), Cyp8b1, Cyp2s1, Cyp39a1, Cyp2r1, Cyp46a1, Cyp4b1, Cyp1a2, Cyp4v3, Cyp2u1, CYP2J2, CYP2G1P, Cyp4x1, Cyp2e1, Cyp11a1, Cyp20a1, Cyp17a1, CYP4F2, CYP3A5, Cyp27a1, CYP2A13, Cyp2f2, CYP2C19, CYP27C1, Cyp11b2, Cyp24a1, CYP2C9, CYP4F12, Cyp1a1, CYP2D6, CYP3A7)

Gene products (40): Cyp26a1, Cyb5b, Cyb5r1, Cyp4f39, Cyb5a, Cyp1b1, Cyb5r4, Cyb5r2, Cyp11b1, Cyp27b1, Cyp4f18, Cyp26c1, Cyp51, Cyp7b1, Cyp19a1, Cyp21a1, Cyp26b1, Cyp7a1, Cyp2w1, Cyp8b1, Cyp2s1, Cyp39a1, Cyp2r1, Cyp46a1, Cyp4b1, Cyp1a2, Cyp4v3, Cyp2u1, Cyp4x1, Cyp2e1, Cyp11a1, Cyp20a1, Por, Cyp17a1, Cyp27a1, Cyp2f2, Cyb5r3, Cyp11b2, Cyp24a1, Cyp1a1

Small molecules: NADPH, O₂, Fe³⁺, Water, activated O₂, NADP+, Fe²⁺, NADH, NAD+

Pathway name: Oxidation by cytochrome P450
Mus musculus pathway, WikiPathways WP1274
This pathway was inferred from Homo sapiens pathway WP43(r29608)] with a 53% conversion rate.
Classified as: phase I biotransformation pathway via cytochrome P450

Oxidation of a substrate by Cytochrome P450. Adapted from Niesink et al., Chapter 3, p. 47-48.

References:
- Niesink, R.J.M et al. (1996) Toxicology; Principles and Applications . ISBN 978-0-8493-9232-0